A compound

## Properties
  Formula: C37H62N7O17P3S
  Exact mass: 1001.3136
  Mol weight: 1001.91

## Pathways
  Biosynthesis of unsaturated fatty acids (map01040)

## Classification
  Lipids > FA  Fatty acyls > FA07 Fatty esters > FA0705 Fatty acyl CoAs

The compound described above: (6Z,9Z)-Hexadecadienoyl-CoA
KEGG compound C21981

## Cross-references
  PubChem: 376219014
